Category: AuxillaryTransportUnit;CACNA2D
Organism: Homo sapiens
Source: Almen2009, classes

Members (3):
1. CACHD1, CACNA2D3, CACNA2D4